Relations of Homo sapiens JMJD7 in Comparative Toxicogenomics Database, through Pathway Commons
This database curates links between chemicals and genes. Its gene-to-gene pairs are inferred by rule, often only because both genes are linked to the same chemical, so the cited papers may not show a direct effect.

JMJD7 has its expression controlled by TGFB1 [PMID 30165855].
JMJD7 is affected by 17beta-estradiol [PMID 30165855]; CGP 52608 [PMID 28238834]; benzo[a]pyrene [PMID 27901495]; cisplatin [PMID 27392435]; sunitinib [PMID 31533062]; urethane [PMID 28818685]; valproic acid [PMID 29154799].
JMJD7 is in a complex with RORA.